hydroxy-L-proline Degradation (MetaCyc pathway class)

ModelSEED biochemistry holds 11 reactions in this class.

Broader classes: Other Amino Acid Degradation; Amino Acid Degradation; Degradation/Utilization/Assimilation

Pathways whose reactions all fall in this class (3):
- trans-3-hydroxy-L-proline degradation (1 reactions)
- trans-4-hydroxy-L-proline degradation I (5 reactions)
- trans-4-hydroxy-L-proline degradation II (5 reactions)